RHEA:57192: protein deglycase

Enzyme classification: EC 3.5.1.124, protein deglycase
Equation: N(6)-(1-hydroxy-2-oxoethyl)-L-lysyl-[protein] + H2O = glycolate + L-lysyl-[protein] + H(+)
Left side:
- N(6)-(1-hydroxy-2-oxoethyl)-L-lysyl-[protein]: GENERIC:14845; reactive part N(6)-(1-hydroxy-2-oxoethyl)-L-lysine residue (CHEBI:141554)
- H2O [water]: CHEBI:15377; formula H2O, charge 0; SMILES O
Right side:
- glycolate: CHEBI:29805; formula C2H3O3, charge -1; SMILES O=C([O-])CO
- L-lysyl-[protein]: GENERIC:9752; reactive part L-lysine residue (CHEBI:29969)
- H(+) [hydron]: CHEBI:15378; formula H, charge 1; SMILES [H+]
Reaction SMILES (left to right): *N[C@@H](CCCC[NH2+]C(O)C([H])=O)C(*)=O.[H]O[H]>>O=C([O-])CO.*N[C@@H](CCCC[NH3+])C(*)=O.[H+]
Status: approved, chemically balanced.
Gene Ontology function: GO:0036524 protein deglycase activity

Enzymes curated in Swiss-Prot (56 proteins, 54 organisms):
- Escherichia coli (strain K12): hchA, Protein/nucleic acid deglycase 1 (P31658; experimental; PMID:26102038, PMID:26774339); yhbO, Protein/nucleic acid deglycase 2 (P45470; experimental; PMID:26774339); yajL, Protein/nucleic acid deglycase 3 (Q46948; experimental; PMID:26774339)
- Homo sapiens (Human): PARK7, Parkinson disease protein 7 (Q99497; experimental; PMID:25416785)
- Bos taurus (Bovine): PARK7, Parkinson disease protein 7 homolog (Q5E946; by similarity)
- Chlorocebus aethiops (Green monkey) (Cercopithecus aethiops): PARK7, Parkinson disease protein 7 homolog (Q95LI9; by similarity)
- Danio rerio (Zebrafish) (Brachydanio rerio): park7, Parkinson disease protein 7 homolog (Q5XJ36; by similarity)
- Escherichia coli (strain 55989 / EAEC): hchA, Protein/nucleic acid deglycase HchA (B7L8Y4; by sequence model)
- Escherichia coli (strain ATCC 8739 / DSM 1576 / NBRC 3972 / NCIMB 8545 / WDCM 00012 / Crooks): hchA, Protein/nucleic acid deglycase HchA (B1IZU5; by sequence model)
- Escherichia coli (strain K12 / DH10B): hchA, Protein/nucleic acid deglycase HchA (B1X6B7; by sequence model)
- Escherichia coli (strain K12 / MC4100 / BW2952): hchA, Protein/nucleic acid deglycase HchA (C4ZQN7; by sequence model)
- Escherichia coli (strain SE11): hchA, Protein/nucleic acid deglycase HchA (B6I112; by sequence model)
- Escherichia coli (strain SMS-3-5 / SECEC): hchA, Protein/nucleic acid deglycase HchA (B1LQP2; by sequence model)
- Escherichia coli (strain UTI89 / UPEC): hchA, Protein/nucleic acid deglycase HchA (Q1RAH5; by sequence model)
- Escherichia coli O139:H28 (strain E24377A / ETEC): hchA, Protein/nucleic acid deglycase HchA (A7ZN88; by sequence model)
- Escherichia coli O157:H7: hchA, Protein/nucleic acid deglycase HchA (Q8XB78; by sequence model)
- Escherichia coli O157:H7 (strain EC4115 / EHEC): hchA, Protein/nucleic acid deglycase HchA (B5YSJ3; by sequence model)
- Escherichia coli O17:K52:H18 (strain UMN026 / ExPEC): hchA, Protein/nucleic acid deglycase HchA (B7NBV8; by sequence model)
- Escherichia coli O1:K1 / APEC: hchA, Protein/nucleic acid deglycase HchA (A1ACB2; by sequence model)
- Escherichia coli O45:K1 (strain S88 / ExPEC): hchA, Protein/nucleic acid deglycase HchA (B7MCM0; by sequence model)
- Escherichia coli O6:H1 (strain CFT073 / ATCC 700928 / UPEC): hchA, Protein/nucleic acid deglycase HchA (P59331; by sequence model)
- Escherichia coli O6:K15:H31 (strain 536 / UPEC): hchA, Protein/nucleic acid deglycase HchA (Q0TGM8; by sequence model)
- Escherichia coli O7:K1 (strain IAI39 / ExPEC): hchA, Protein/nucleic acid deglycase HchA (B7NRB5; by sequence model)
- Escherichia coli O8 (strain IAI1): hchA, Protein/nucleic acid deglycase HchA (B7M3A5; by sequence model)
- Escherichia coli O81 (strain ED1a): hchA, Protein/nucleic acid deglycase HchA (B7MWF3; by sequence model)
- Escherichia coli O9:H4 (strain HS): hchA, Protein/nucleic acid deglycase HchA (A8A1G6; by sequence model)
- Gallus gallus (Chicken): PARK7, Protein/nucleic acid deglycase DJ-1 (Q8UW59; by similarity)
- Mesocricetus auratus (Golden hamster): PARK7, Parkinson disease protein 7 homolog (Q7TQ35; by similarity)
- Mus musculus (Mouse): Park7, Parkinson disease protein 7 homolog (Q99LX0; by similarity)
- Pseudomonas aeruginosa (strain ATCC 15692 / DSM 22644 / CIP 104116 / JCM 14847 / LMG 12228 / 1C / PRS 101 / PAO1): hchA, Protein/nucleic acid deglycase HchA (Q9I4K0; by sequence model)
- Pseudomonas aeruginosa (strain LESB58): hchA, Protein/nucleic acid deglycase HchA (B7UX51; by sequence model)
- Pseudomonas aeruginosa (strain UCBPP-PA14): hchA, Protein/nucleic acid deglycase HchA (Q02IV5; by sequence model)
- Pyrococcus abyssi (strain GE5 / Orsay): PYRAB04690, Deglycase PYRAB04690 (Q9V1F8; by similarity)
- Pyrococcus furiosus (strain ATCC 43587 / DSM 3638 / JCM 8422 / Vc1): pfpI, Deglycase PfpI (Q51732; curator inference; PMID:27530919)
- Pyrococcus horikoshii (strain ATCC 700860 / DSM 12428 / JCM 9974 / NBRC 100139 / OT-3): PH1704, Deglycase PH1704 (O59413; by similarity)
- Rattus norvegicus (Rat): Park7, Parkinson disease protein 7 homolog (O88767; by similarity)
- Salmonella typhimurium (strain LT2 / SGSC1412 / ATCC 700720): yajL, Protein/nucleic acid deglycase YajL (P55880; by similarity)
- Shigella boydii serotype 18 (strain CDC 3083-94 / BS512): hchA, Protein/nucleic acid deglycase HchA (B2TWL8; by sequence model)
- Shigella flexneri: hchA, Protein/nucleic acid deglycase HchA (P59332; by sequence model)
- Shigella flexneri serotype 5b (strain 8401): hchA, Protein/nucleic acid deglycase HchA (Q0T3G3; by sequence model)
- Shigella sonnei (strain Ss046): hchA, Protein/nucleic acid deglycase HchA (Q3Z0M5; by sequence model)
- Staphylococcus aureus (strain COL): hchA, Protein/nucleic acid deglycase HchA (Q5HIC4; by sequence model)
- Staphylococcus aureus (strain JH1): hchA, Protein/nucleic acid deglycase HchA (A6TZ28; by sequence model)
- Staphylococcus aureus (strain JH9): hchA, Protein/nucleic acid deglycase HchA (A5IQA5; by sequence model)
- Staphylococcus aureus (strain MRSA252): hchA, Protein/nucleic acid deglycase HchA (Q6GJB7; by sequence model)
- Staphylococcus aureus (strain MSSA476): hchA, Protein/nucleic acid deglycase HchA (Q6GBT6; by sequence model)
- Staphylococcus aureus (strain MW2): hchA, Protein/nucleic acid deglycase HchA (Q8NXY2; by sequence model)
- Staphylococcus aureus (strain Mu3 / ATCC 700698): hchA, Protein/nucleic acid deglycase HchA (A7WYY0; by sequence model)
- Staphylococcus aureus (strain Mu50 / ATCC 700699): hchA, Protein/nucleic acid deglycase HchA (P64312; by sequence model)
- Staphylococcus aureus (strain N315): hchA, Protein/nucleic acid deglycase HchA (P64313; by sequence model)
- Staphylococcus aureus (strain NCTC 8325 / PS 47): hchA, Protein/nucleic acid deglycase HchA (Q2G0M7; by sequence model)
- Staphylococcus aureus (strain Newman): hchA, Protein/nucleic acid deglycase HchA (A6QEK3; by sequence model)
- Staphylococcus aureus (strain USA300 / TCH1516): hchA, Protein/nucleic acid deglycase HchA (A8YZP8; by sequence model)
- Staphylococcus aureus (strain USA300): hchA, Protein/nucleic acid deglycase HchA (Q2FJ89; by sequence model)
- Staphylococcus aureus (strain bovine RF122 / ET3-1): hchA, Protein/nucleic acid deglycase HchA (Q2YSB0; by sequence model)
- Thermococcus kodakarensis (strain ATCC BAA-918 / JCM 12380 / KOD1) (Pyrococcus kodakaraensis (strain KOD1)): TK1284, Deglycase TK1284 (Q5JGM7; by similarity)

Literature: PMID:25416785, PMID:26102038, PMID:21696459, PMID:26774339, PMID:7848303
